1-deoxy-D-xylulose 5-phosphate biosynthesis in Mesorhizobium japonicum (strain LMG 29417 / CECT 9101 / MAFF 303099) (Mesorhizobium loti (strain MAFF 303099))

Class: Metabolic intermediate biosynthesis

Sub-pathway: 1-deoxy-D-xylulose 5-phosphate from D-glyceraldehyde 3-phosphate and pyruvate
Step 1 of 1: 1-deoxy-D-xylulose-5-phosphate synthase, gene dxs (mlr7474), UniProt Q985Y3, EC 2.2.1.7
  D-glyceraldehyde 3-phosphate + pyruvate + H(+) = 1-deoxy-D-xylulose 5-phosphate + CO2 [RHEA:12605]
  Cofactors: Mg(2+), thiamine diphosphate
  Function: Catalyzes the acyloin condensation reaction between C atoms 2 and 3 of pyruvate and glyceraldehyde 3-phosphate to yield 1-deoxy-D-xylulose-5-phosphate (DXP).
  Evidence for the pathway: by sequence model
